(3E)-enoyl-CoAs
===============

SwissLipids class SLM:000508825.
Parent class: Fatty acyl-CoAs
Formula: C25H35N7O17P3SR
SMILES: CC(C)(COP([O-])(=O)OP([O-])(=O)OC[C@H]1O[C@H]([C@H](O)[C@@H]1OP([O-])([O-])=O)n1cnc2c(N)ncnc12)[C@@H](O)C(=O)NCCC(=O)NCCSC(=O)C\C=C\[*]
ChEBI: CHEBI:58521
Lipid structures in the class: 10